MNXR185609: reaction in the MetaNetX namespace

Reaction: D-glutamine + D-GLUTAMYL-PEPTIDE = NH4(+)
Not balanced or not checked.
Compounds:
- D-glutamine (MNXM1819; chebi:58000), C5H10N2O3, charge 0, SMILES NC(=O)CC[C@@H]([NH3+])C(=O)[O-]
- D-GLUTAMYL-PEPTIDE (MNXM738968; seedM:cpd26816), C5H9N2O3*, charge 0, SMILES [*]NC(=O)CC[C@@H]([NH3+])C(=O)[O-]
- NH4(+) (MNXM729302; chebi:28938), H4N, charge 1, SMILES [H][N+]([H])([H])[H]

The same reaction in each source database:
- ModelSEED rxn44230: D-Glutamine + D-GLUTAMYL-PEPTIDE = NH3
